Reaction: NADH (MNXM10) + 3-phenylpropanoate (MNXM1403) + 2 H(+) (MNXM1) = 3-phenylpropanal (MNXM117611) + NAD(+) (MNXM8) + H2O (WATER)
Mass and charge balanced.
Compounds:
- NADH (MNXM10; chebi:57945), C21H27N7O14P2, charge -2, SMILES NC(=O)C1=CN([C@@H]2O[C@H](COP(=O)([O-])OP(=O)([O-])OC[C@H]3O[C@@H](N4C=NC5=C4N=CN=C5N)[C@H](O)[C@@H]3O)[C@@H](O)[C@H]2O)C=CC1
- 3-phenylpropanoate (MNXM1403; chebi:51057), C9H9O2, charge -1, SMILES O=C([O-])CCC1=CC=CC=C1
- H(+) (MNXM1; mnx:PROTON), H, charge 1, SMILES [H+]
- 3-phenylpropanal (MNXM117611; chebi:39940), C9H10O, charge 0, SMILES O=CCCC1=CC=CC=C1
- NAD(+) (MNXM8; chebi:57540), C21H26N7O14P2, charge -1, SMILES NC(=O)C1=CC=C[N+]([C@@H]2O[C@H](COP(=O)([O-])OP(=O)([O-])OC[C@H]3O[C@@H](N4C=NC5=C4N=CN=C5N)[C@H](O)[C@@H]3O)[C@@H](O)[C@H]2O)=C1
- H2O (WATER; mnx:WATER), H2O, charge 0, SMILES [H]O[H]

The same reaction in each source database:
- SABIO-RK: NAD+ + H2O + Hydrocinnamaldehyde = NADH + H+ + Hydrocinnamate

Names: aldehyde dehydrogenase (NAD(+))
EC numbers: 1.2.1.3 (aldehyde dehydrogenase (NAD(+)))
Source identifiers: SABIO-RK 6919
MetaNetX MNXR133054
